Caption: Genes highlighted in blue correspond to those of the operon xpt-pbuX-guaB-guaA that is controlled by the guanine riboswitch. Red lines indicate genes that are inhibited by PC1 via its binding to the guanine riboswitch. Of these four inhibited genes, guaA and guaB are known to be critical for guanine nucleotide biosynthesis , , , , , and their inhibition very likely lead to the repression of GMP synthesis and most probably of RNA and DNA production.
Paper: Novel Riboswitch Ligand Analogs as Selective Inhibitors of Guanine-Related Metabolic Pathways. Jérôme Mulhbacher, et al. PLoS Pathog. 2010 Apr;6(4):e1000865. PMC2858708, F6
Pathway figure: Novel Riboswitch Ligand Analogs as Selective Inhibitors of Guanine-Related Metabolic Pathways
